MNXR207255: reaction in the MetaNetX namespace

Reaction: hydrogencarbonate [side 1] + (5Z,8Z,11Z,14Z)-eicosatetraenoate [side 2] + S-Glutathionyl-Ethacrynic-Acid [side 1] = hydrogencarbonate [side 2] + (5Z,8Z,11Z,14Z)-eicosatetraenoate [side 1] + S-Glutathionyl-Ethacrynic-Acid [side 2]
Mass and charge balanced. Transport between compartments.
Compounds:
- hydrogencarbonate (MNXM1094693; chebi:17544), CHO3, charge -1, SMILES [H]OC(=O)[O-]
- (5Z,8Z,11Z,14Z)-eicosatetraenoate (MNXM1107770; chebi:32395), C20H31O2, charge -1, SMILES CCCCC/C=C\C/C=C\C/C=C\C/C=C\CCCC(=O)[O-]
- S-Glutathionyl-Ethacrynic-Acid (MNXM1372797; vmhM:HC02201), C23H25Cl2N3O9S, charge -1, SMILES C=C(CC)C(=O)C1=C(Cl)C(Cl)=C(OCC(=O)SC[C@H](N=C([O-])CCC(N)C([O])=O)C(O)=NCC(=O)O)C=C1

The same reaction in each source database:
- VMH r2220: Bicarbonate [cytosol] + arachidonate [extracellular] + S-Glutathionyl-Ethacrynic-Acid [cytosol] => Bicarbonate [extracellular] + arachidonate [cytosol] + S-Glutathionyl-Ethacrynic-Acid [extracellular]
